# DUSP9
Organism: Homo sapiens
Identifier: Q99956
Protein name: Dual specificity protein phosphatase 9

Regulation collected from pathway and interaction resources:
- MAPK14 (Mitogen-activated protein kinase 14) activates DUSP9 [HINT, HPRD, IntAct, Lit-BM-17, PhosphoPoint, Wang; PMID 21908610, 27880917, 32707033, 33961781, 9596579, 11988087, 23602568, 26186194]
- MAPK1 (Mitogen-activated protein kinase 1) acts on DUSP9 [HINT, HPRD, IntAct, PhosphoPoint; PMID 11988087, 21908610, 27880917, 33961781, 9596579]
- MAPK3 (Mitogen-activated protein kinase 3) activates DUSP9 [HINT, HPRD, IntAct, PhosphoPoint, Wang; PMID 27880917, 32707033, 11988087, 25241761]
- Signalling regulators without a cited paper, each activates DUSP9: MAPK8 [Wang]
- Binding partners, no direction known: SMAD1 [KEGG]

Intercellular roles and location: intracellular, transmembrane
SignaLink pathways: Receptor tyrosine kinase